N-Methylaspartate
Homo sapiens, Comparative Toxicogenomics Database, MeSH D016202

N-Methylaspartate results in decreased phosphorylation of protein:
- AKT1, CREB1, MAPK1, MAPK3 (PMID 26065936)

N-Methylaspartate results in increased phosphorylation of protein:
- CAV1, MAPK1, MAPK3 (PMID 35257817)
- ELAVL1 (PMID 31945382)

N-Methylaspartate results in decreased expression of mRNA:
- SHANK2 (PMID 34748853)
- SIRT1 (PMID 31945382)
- TJP1 (PMID 35257817)

N-Methylaspartate results in increased expression of protein:
- BAX, GRIN2B (PMID 26065936)

N-Methylaspartate results in decreased expression of protein:
- BCL2 (PMID 26065936)
- TJP1 (PMID 35257817)

N-Methylaspartate affects the localization of protein:
- NCF1 (PMID 26065936)

Interactions in context:
- kukoamine B inhibits the reaction [N-Methylaspartate results in decreased phosphorylation of AKT1 protein] (PMID 26065936)
- N-Methylaspartate results in decreased expression of [Esketamine results in increased expression of ATF4 protein] (PMID 38219984)
- kukoamine B inhibits the reaction [N-Methylaspartate results in increased expression of BAX protein] (PMID 26065936)
- N-Methylaspartate affects the reaction [Esketamine affects the expression of BAX mRNA] (PMID 38219984)
- kukoamine B inhibits the reaction [N-Methylaspartate results in decreased expression of BCL2 protein] (PMID 26065936)
- N-Methylaspartate affects the reaction [Esketamine affects the expression of BCL2 mRNA] (PMID 38219984)
- CAV1 protein affects the reaction [N-Methylaspartate results in decreased expression of TJP1 mRNA] (PMID 35257817)
- CAV1 protein affects the reaction [N-Methylaspartate results in decreased expression of TJP1 protein] (PMID 35257817)
- CAV1 protein affects the reaction [N-Methylaspartate results in increased phosphorylation of MAPK1 protein] (PMID 35257817)
- CAV1 protein affects the reaction [N-Methylaspartate results in increased phosphorylation of MAPK3 protein] (PMID 35257817)
- kukoamine B inhibits the reaction [N-Methylaspartate results in decreased phosphorylation of CREB1 protein] (PMID 26065936)
- N-Methylaspartate results in decreased expression of [Esketamine results in increased expression of DDIT3 protein] (PMID 38219984)
- ELAV1 protein mutant form inhibits the reaction [N-Methylaspartate results in decreased expression of and results in decreased activity of SIRT1 protein] (PMID 31945382)
- ELAV1 protein mutant form inhibits the reaction [N-Methylaspartate results in decreased expression of SIRT1 mRNA] (PMID 31945382)
- 1,2-bis(2-aminophenoxy)ethane N,N,N',N'-tetraacetic acid acetoxymethyl ester inhibits the reaction [N-Methylaspartate results in increased phosphorylation of ELAVL1 protein] (PMID 31945382)
- Go 6976 inhibits the reaction [N-Methylaspartate results in increased phosphorylation of ELAVL1 protein] (PMID 31945382)
- kukoamine B inhibits the reaction [N-Methylaspartate results in increased expression of GRIN2B protein] (PMID 26065936)
- kukoamine B inhibits the reaction [N-Methylaspartate results in decreased phosphorylation of MAPK1 protein] (PMID 26065936)
- U 0126 inhibits the reaction [N-Methylaspartate results in increased phosphorylation of MAPK1 protein] (PMID 35257817)
- kukoamine B inhibits the reaction [N-Methylaspartate results in decreased phosphorylation of MAPK3 protein] (PMID 26065936)
- U 0126 inhibits the reaction [N-Methylaspartate results in increased phosphorylation of MAPK3 protein] (PMID 35257817)
- acetovanillone inhibits the reaction [N-Methylaspartate affects the localization of NCF1 protein] (PMID 26065936)
- 1,2-bis(2-aminophenoxy)ethane N,N,N',N'-tetraacetic acid acetoxymethyl ester inhibits the reaction [N-Methylaspartate results in decreased expression of and results in decreased activity of SIRT1 protein] (PMID 31945382)
- 1,2-bis(2-aminophenoxy)ethane N,N,N',N'-tetraacetic acid acetoxymethyl ester inhibits the reaction [N-Methylaspartate results in decreased expression of SIRT1 mRNA] (PMID 31945382)
- Dizocilpine Maleate inhibits the reaction [N-Methylaspartate results in decreased expression of and results in decreased activity of SIRT1 protein] (PMID 31945382)
- Dizocilpine Maleate inhibits the reaction [N-Methylaspartate results in decreased expression of SIRT1 mRNA] (PMID 31945382)
- Go 6976 inhibits the reaction [N-Methylaspartate results in decreased expression of and results in decreased activity of SIRT1 protein] (PMID 31945382)
- Go 6976 inhibits the reaction [N-Methylaspartate results in decreased expression of SIRT1 mRNA] (PMID 31945382)
- N-Methylaspartate results in decreased expression of and results in decreased activity of SIRT1 protein (PMID 31945382)
- Dizocilpine Maleate inhibits the reaction [N-Methylaspartate results in decreased expression of TJP1 mRNA] (PMID 35257817)
- Dizocilpine Maleate inhibits the reaction [N-Methylaspartate results in decreased expression of TJP1 protein] (PMID 35257817)
- U 0126 inhibits the reaction [N-Methylaspartate results in decreased expression of TJP1 mRNA] (PMID 35257817)
- U 0126 inhibits the reaction [N-Methylaspartate results in decreased expression of TJP1 protein] (PMID 35257817)

Effects on cell and tissue processes:
- [Isoniazid affects amino acid metabolic process] which results in decreased abundance of N-Methylaspartate, in Hep G2 Cells (PMID 40015660)
- N-Methylaspartate inhibits the reaction [Esketamine results in increased apoptotic process], in Nasopharynx, Cell Line, Tumor (PMID 38219984)
- N-Methylaspartate inhibits the reaction [Esketamine results in decreased cell population proliferation], in Nasopharynx, Cell Line, Tumor (PMID 38219984)
- 2-Amino-5-phosphonovalerate inhibits the reaction [N-Methylaspartate affects cellular calcium ion homeostasis], in Neurons (PMID 33713149)
- Dextromethorphan inhibits the reaction [N-Methylaspartate affects cellular calcium ion homeostasis], in Neurons (PMID 33713149)
- Dizocilpine Maleate inhibits the reaction [N-Methylaspartate affects cellular calcium ion homeostasis], in Neurons (PMID 33713149)
- Esketamine inhibits the reaction [[N-Methylaspartate affects cellular calcium ion homeostasis] which results in increased import of Calcium], in Nasopharynx, Cell Line, Tumor (PMID 38219984)
- Ketamine inhibits the reaction [N-Methylaspartate affects cellular calcium ion homeostasis], in Neurons (PMID 33713149)
- Magnesium Chloride inhibits the reaction [N-Methylaspartate affects cellular calcium ion homeostasis], in Neurons (PMID 33713149)
- N-Methylaspartate affects cellular calcium ion homeostasis, in Neurons (PMID 33713149)
- N-Methylaspartate affects cellular calcium ion homeostasis, in Neurons, Cell Line, Tumor (PMID 34748853)
- N-Methylaspartate affects cellular calcium ion homeostasis, in Nasopharynx, Cell Line, Tumor (PMID 38219984)
- [N-Methylaspartate affects cellular calcium ion homeostasis] which results in increased abundance of Calcium, in Neurons, Cell Line, Tumor (PMID 34748853)
- [N-Methylaspartate affects cellular calcium ion homeostasis] which results in increased import of Calcium, in Nasopharynx, Cell Line, Tumor (PMID 38219984)
- N-Methylaspartate inhibits the reaction [[Esketamine affects cellular calcium ion homeostasis] which results in decreased import of Calcium], in Nasopharynx, Cell Line, Tumor (PMID 38219984)
- Phencyclidine inhibits the reaction [N-Methylaspartate affects cellular calcium ion homeostasis], in Neurons (PMID 33713149)
- traxoprodil mesylate inhibits the reaction [N-Methylaspartate affects cellular calcium ion homeostasis], in Neurons (PMID 33713149)
- Zinc inhibits the reaction [N-Methylaspartate affects cellular calcium ion homeostasis], in Neurons (PMID 33713149)
- 1,2-bis(2-aminophenoxy)ethane N,N,N',N'-tetraacetic acid acetoxymethyl ester inhibits the reaction [N-Methylaspartate results in decreased cellular metabolic process], in Neurons, Cell Line, Tumor (PMID 31945382)
- ELAV1 protein mutant form inhibits the reaction [N-Methylaspartate results in decreased cellular metabolic process], in Neurons, Cell Line, Tumor (PMID 31945382)
- Go 6976 inhibits the reaction [N-Methylaspartate results in decreased cellular metabolic process], in Neurons, Cell Line, Tumor (PMID 31945382)
- N-Methylaspartate inhibits the reaction [Esketamine results in decreased cellular metabolic process], in Nasopharynx, Cell Line, Tumor (PMID 38219984)
- N-Methylaspartate results in decreased cellular metabolic process, in Neurons, Cell Line, Tumor (PMID 31945382, 34748853)
- N-Methylaspartate results in decreased cellular metabolic process, in Cerebrum, Microvessels, Endothelial Cells, Cell Line, Transformed (PMID 35257817)
- [N-Methylaspartate co-treated with Glycine] inhibits the reaction [Kynurenine inhibits the reaction [[Rotenone affects regulation of mitochondrial membrane potential] which results in increased membrane depolarization]], in Dopaminergic Neurons, Cell Line, Tumor, Mitochondria (PMID 37979659)
- Dizocilpine Maleate inhibits the reaction [N-Methylaspartate results in increased negative regulation of superoxide dismutase activity], in Neurons, Cell Line, Tumor (PMID 26065936)
- kukoamine B inhibits the reaction [N-Methylaspartate results in increased negative regulation of superoxide dismutase activity], in Neurons, Cell Line, Tumor (PMID 26065936)
- Ketamine inhibits the reaction [N-Methylaspartate promotes the reaction [[BDNF protein co-treated with GDNF protein co-treated with Cyclic AMP co-treated with TGFB3 protein co-treated with Ascorbic Acid] results in increased neuronal action potential]], in Neural Stem Cells (PMID 33713149)
- N-Methylaspartate promotes the reaction [[BDNF protein co-treated with GDNF protein co-treated with Cyclic AMP co-treated with TGFB3 protein co-treated with Ascorbic Acid] results in increased neuronal action potential], in Neural Stem Cells (PMID 33713149)
- kukoamine B inhibits the reaction [N-Methylaspartate results in increased positive regulation of apoptotic process], in Neurons, Cell Line, Tumor (PMID 26065936)
- N-Methylaspartate results in increased positive regulation of apoptotic process, in Neurons, Cell Line, Tumor (PMID 26065936)
- acetovanillone inhibits the reaction [[N-Methylaspartate results in increased positive regulation of reactive oxygen species biosynthetic process] which results in increased abundance of Reactive Oxygen Species], in Neurons, Cell Line, Tumor (PMID 26065936)
- Dizocilpine Maleate inhibits the reaction [[N-Methylaspartate results in increased positive regulation of reactive oxygen species biosynthetic process] which results in increased abundance of Reactive Oxygen Species], in Neurons, Cell Line, Tumor (PMID 26065936)
- kukoamine B inhibits the reaction [[N-Methylaspartate results in increased positive regulation of reactive oxygen species biosynthetic process] which results in increased abundance of Reactive Oxygen Species], in Neurons, Cell Line, Tumor (PMID 26065936)
- 1,2-bis(2-aminophenoxy)ethane N,N,N',N'-tetraacetic acid acetoxymethyl ester inhibits the reaction [N-Methylaspartate results in increased protein kinase C activity], in Neurons, Cell Line, Tumor (PMID 31945382)
- 2-(1-(3-dimethylaminopropyl)-5-methoxyindol-3-yl)-3-(1H-indol-3-yl)maleimide inhibits the reaction [N-Methylaspartate results in increased protein kinase C activity], in Neurons, Cell Line, Tumor (PMID 31945382)
- Go 6976 inhibits the reaction [N-Methylaspartate results in increased protein kinase C activity], in Neurons, Cell Line, Tumor (PMID 31945382)
- N-Methylaspartate results in increased protein kinase C activity, in Neurons, Cell Line, Tumor (PMID 31945382)
- N-Methylaspartate affects reactive oxygen species metabolic process, in Neurons, Cell Line, Tumor (PMID 34748853)
- [N-Methylaspartate affects reactive oxygen species metabolic process] which results in increased abundance of Reactive Oxygen Species, in Neurons, Cell Line, Tumor (PMID 34748853)
- kukoamine B inhibits the reaction [N-Methylaspartate affects regulation of mitochondrial membrane permeability involved in apoptotic process], in Neurons, Cell Line, Tumor, Mitochondria, Mitochondrial Membranes (PMID 26065936)
- N-Methylaspartate affects regulation of mitochondrial membrane permeability involved in apoptotic process, in Neurons, Cell Line, Tumor, Mitochondria, Mitochondrial Membranes (PMID 26065936)
- CAV1 protein affects the reaction [N-Methylaspartate results in decreased tight junction organization], in Cerebrum, Microvessels, Endothelial Cells, Cell Line, Transformed (PMID 35257817)
- Dizocilpine Maleate inhibits the reaction [N-Methylaspartate results in decreased tight junction organization], in Cerebrum, Microvessels, Endothelial Cells, Cell Line, Transformed (PMID 35257817)
- N-Methylaspartate results in decreased tight junction organization, in Cerebrum, Microvessels, Endothelial Cells, Cell Line, Transformed (PMID 35257817)
- U 0126 inhibits the reaction [N-Methylaspartate results in decreased tight junction organization], in Cerebrum, Microvessels, Endothelial Cells, Cell Line, Transformed (PMID 35257817)
- N-Methylaspartate inhibits the reaction [Esketamine results in decreased wound healing, spreading of cells], in Nasopharynx, Cell Line, Tumor (PMID 38219984)
